Relations of Homo sapiens HRAS in NCI Pathway Interaction Database, through Pathway Commons
Pathway Commons derived these pairs by rule from the database's reactions. Any PMIDs belong to those reactions, and may not test the pair.

HRAS has its state changed by RASA4 [PMID 11448776, 16431904, 16815298, 21460216]; RASGRP3 [PMID 1371879, 1377053, 1379346, 1569084, 1721591, 1898771 and 132 more].